Type: phenotype
Organism: Homo sapiens

Curated causal relations that act on it:
C3AR1 (C3a anaphylatoxin chemotactic receptor) up-regulates [this phenotype] (indirect).
  Evidence (PMID 9108406; Homo sapiens): We report here that the anaphylatoxins C3a and C5a are chemotactic factors for the human mast cell line HMC-1, human cord blood-derived mast cells (CBMC) and cutaneous mast cells in vitro.

C5AR1 (C5a anaphylatoxin chemotactic receptor 1) up-regulates [this phenotype] (indirect).
  Evidence (PMID 9108406; Homo sapiens): We report here that the anaphylatoxins C3a and C5a are chemotactic factors for the human mast cell line HMC-1, human cord blood-derived mast cells (CBMC) and cutaneous mast cells in vitro.

C5AR2 (C5a anaphylatoxin chemotactic receptor 2) up-regulates [this phenotype] (indirect).
  Evidence (PMID 9108406; Homo sapiens): We report here that the anaphylatoxins C3a and C5a are chemotactic factors for the human mast cell line HMC-1, human cord blood-derived mast cells (CBMC) and cutaneous mast cells in vitro.

ICAM1 (Intercellular adhesion molecule 1) up-regulates [this phenotype] (indirect).
  Evidence (PMID 23994464; Homo sapiens): Before leaving the vessel lumen, neutrophils crawl on the endothelium, primarily using cell surface Mac-1 integrins binding to endothelial ICAM-1. After finding the place for transmigration, neutrophils migrate to the interstitium through transcellular or paracellular routes and begin chemotaxing towards the site of infection/inflammation within the perivascular and interstitial space.

PI3K (complex: PIK3R1, PIK3CA) up-regulates [this phenotype] (indirect).
  Evidence (PMID 23994464): The PI3Kγ pathway (but not PLCβ2/3) is required for [this phenotype] of the cells while both pathways are required for GPCR-induced superoxide release

SRC_kinase_family (protein family: LCK, FYN, YES1, LYN, HCK, FGR, SRC, FRK, BLK) up-regulates [this phenotype] (indirect).
  Evidence (PMID 15526160; Homo sapiens): The SFK family of tyrosine kinases is named after its prototypic family member c-Src. SCF-induced [this phenotype] of Mo7 cells was dependent on SFK activity

Regulated entity: Chemotaxis
Identifier: SIGNOR-PH93